Pathway figure: ADAM11 a novel regulator of Wnt and BMP4 signaling in neural crest and cancer
Paper: ADAM11 a novel regulator of Wnt and BMP4 signaling in neural crest and cancer. Ankit Pandey, et al. Front Cell Dev Biol. 2023;11:1271178. PMC10520719, F11
Possible Homo sapiens genes, matched automatically to the figure's text: BMP4, ADAM11, SMAD5, SMAD1, SOX3, SOX2, FZD7, CTNNB1, CCND1, LRP5, LRP6, HSP90AB1

Caption: Model of Adam11 function. Adam11 binds to BMP4 and Frizzled on the plasma membrane to increase BMP4 and decrease Wnt/β-catenin signaling. The result of the increased BMP4 signaling is the inhibition of the neural markers Sox2 and Sox3. The result of the decrease in β-catenin activity is a reduction in CyclinD1 and Slug/Snail2, leading to less cell proliferation and delayed EMT. Loss of Adam11 in CNC leads to an increase in Hsp90ab1 that is known to stabilize Lrp5/6 proteins, thus increasing the Wnt receptor signal and β-catenin translocation to the nucleus. Given the interaction of Adam11 with Fzd and Lrp, it is likely that the increase in Hsp90ab1 is a feedback loop reinforcing the pathway rather than the initial trigger of β-catenin activation. Adapted from “Signaling Pathways Underlying EMT and EndMT: Emerging Roles in Age-related Macular Degeneration (AMD)”, by BioRender.com (2022). Retrieved from https://app.biorender.com/biorender-templates.
